Organism: Mus musculus

Receptors in cell-cell communication lists:
1. Slc22a2 (Solute carrier family 22 member 2): listed by MEBOCOST; metabolite transporter

Ligand: Debrisoquine